# Exocyst, Exoc6b variant
Organism: Mus musculus
Complex Portal accession: CPX-4983
Also called: exocyst complex

Recruited to sites of active exocytosis and membrane expansion, where it mediates the tethering of secretory vesicles to the plasma membrane in preparation for soluble N-ethylmaleimide-sensitive factor (NSF) attachment protein receptor (SNARE)-mediated membrane fusion. The targeting of secretory vesicles to the plasma membrane involves direct interactions of the Exocyst with PI(4,5)P2. In addition, a number of small GTP-binding proteins interact with components of the exocyst and regulate the assembly, localization, and function of this complex. The Exocyst participates in a number of biological processes such as ciliogenesis, migration, autophagy, trafficking and cytokinesis.

Gene Ontology: membrane fission (GO:0090148); exocyst (GO:0000145); phosphatidylinositol-4,5-bisphosphate binding (GO:0005546); vesicle docking involved in exocytosis (GO:0006904); vesicle tethering involved in exocytosis (GO:0090522); mitotic cytokinesis (GO:0000281)

Components:
Exoc6b (Exocyst complex component 6B, UniProt A6H5Z3)
Exoc7 (Exocyst complex component 7, UniProt O35250)
Exoc4 (Exocyst complex component 4, UniProt O35382)
Exoc5 (Exocyst complex component 5, UniProt Q3TPX4)
Exoc3 (Exocyst complex component 3, UniProt Q6KAR6)
Exoc8 (Exocyst complex component 8, UniProt Q6PGF7)
Exoc1 (Exocyst complex component 1, UniProt Q8R3S6)
Exoc2 (Exocyst complex component 2, UniProt Q9D4H1)

Evidence: biological system reconstruction evidence based on inference from background scientific knowledge used in manual assertion (ECO:0005547)
References: PMID 22420621, PMID 26240175